Reaction pathway in synthesis of alkyl acrylates
Mid-Chain Radical Migration in the Radical Polymerization of n-Butyl Acrylate. Nicholas Ballard, et al. Polymers (Basel). 2018 Jul;10(7):765. PMC6403819, SF1
